Organism: Edwardsiella ictaluri (strain 93-146)

Member: o-succinylbenzoate synthase, gene menC (NT01EI_2647), UniProt C5B7H9, EC 4.2.1.113
  (1R,6R)-6-hydroxy-2-succinyl-cyclohexa-2,4-diene-1-carboxylate = 2-succinylbenzoate + H2O [RHEA:10196]
  Cofactors: a divalent metal cation
  Evidence for the pathway: by sequence model
Member: 2-succinyl-5-enolpyruvyl-6-hydroxy-3-cyclohexene-1-carboxylate synthase, gene menD (NT01EI_2650), UniProt C5B7I2, EC 2.2.1.9
  isochorismate + 2-oxoglutarate + H(+) = 5-enolpyruvoyl-6-hydroxy-2-succinyl-cyclohex-3-ene-1-carboxylate + CO2 [RHEA:25593]
  Cofactors: Mg(2+), Mn(2+), thiamine diphosphate
  Evidence for the pathway: by sequence model

Sub-pathway: menaquinol from 1,4-dihydroxy-2-naphthoate
Step 2 of 2: Ubiquinone/menaquinone biosynthesis C-methyltransferase UbiE, gene ubiE (NT01EI_0140), UniProt C5BCA4, EC 2.1.1.163, 2.1.1.201
  a 2-demethylmenaquinol + S-adenosyl-L-methionine = a menaquinol + S-adenosyl-L-homocysteine + H(+) [RHEA:42640]
  a 2-methoxy-6-(all-trans-polyprenyl)benzene-1,4-diol + S-adenosyl-L-methionine = a 5-methoxy-2-methyl-3-(all-trans-polyprenyl)benzene-1,4-diol + S-adenosyl-L-homocysteine + H(+) [RHEA:28286]
  Evidence for the pathway: by sequence model

Pathway: menaquinone biosynthesis (quinol/quinone metabolism) in Edwardsiella ictaluri (strain 93-146).
